Organism: Homo sapiens

Complexes listed under this subunit:
1. [this subunit] x4 [PDB; PDB:4rkk, PDB:4r30]
2. [this subunit], NHLRC1 [KEGG-MEDICUS, hu.MAP3]
3. [this subunit], NHLRC1 [KEGG-MEDICUS, hu.MAP3]

Subunit: EPM2A